Organism: Cereibacter sphaeroides (strain ATCC 17025 / ATH 2.4.3) (Rhodobacter sphaeroides)

Sub-pathway: L-valine from pyruvate
Step 2 of 4: Ketol-acid reductoisomerase (NADP(+)), gene ilvC (Rsph17025_0651), UniProt A4WQ93, EC 1.1.1.86
  (2R)-2,3-dihydroxy-3-methylbutanoate + NADP(+) = (2S)-2-acetolactate + NADPH + H(+) [RHEA:22068]
  (2R,3R)-2,3-dihydroxy-3-methylpentanoate + NADP(+) = (S)-2-ethyl-2-hydroxy-3-oxobutanoate + NADPH + H(+) [RHEA:13493]
  Cofactors: Mg(2+)
  Evidence for the pathway: by sequence model

Pathway: L-valine biosynthesis (amino-acid biosynthesis) in Cereibacter sphaeroides (strain ATCC 17025 / ATH 2.4.3) (Rhodobacter sphaeroides).
